MNXR120978: reaction in the MetaNetX namespace

Reaction: phosphinomethylisomalate (MNXM12659) = 2-(phosphinatomethylidene)butanedioate (MNXM162516) + H2O (WATER)
Mass and charge balanced.

The same reaction in each source database:
- MetaCyc RXN-17528: 2-(phosphinatomethylidene)butanedioate + H2O = 3-(hydroxyphosphonoylmethyl)malate
- Rhea 49512: 2-(phosphinatomethylidene)butanedioate + H2O = phosphinomethylisomalate
- ModelSEED rxn41711: H2O + 2-(phosphinatomethylidene)butanedioate = phosphinomethylisomalate
